Kinetic measurements of one enzymatic reaction
Homo sapiens: ABC-type heme transporter (EC 7.6.2.5), ABCB6 (Q9NP58). Source: Cryo-electron microscopy structure of human ABCB6 transporter (PMID 33007128).
  - forward direction; cofactor Reduced glutathione; recombinant; 37 °C; concentration(ATP) 0.002 M, concentration(unknown compound) 0.1 mg/ml, concentration(Fe-coproporphyrin III) 0 to 1e-05 M, Km(Fe-coproporphyrin III) 1.48e-07 ± 4.1e-08 M, concentration(Reduced glutathione) 0.001 M

Reaction: ATP + H2O + Fe-coproporphyrin III <-> ADP + Phosphate + H+ + Fe-coproporphyrin III (SABIO-RK)